LLY-507
Mus musculus, Comparative Toxicogenomics Database, MeSH C000600304

Interactions in context:
- [LLY-507 affects the susceptibility to [Lipopolysaccharides co-treated with IFNG protein]] which results in decreased expression of CD36 mRNA (PMID 29718165)
- [LLY-507 affects the susceptibility to [Lipopolysaccharides co-treated with IFNG protein]] which results in decreased expression of MARCO mRNA (PMID 29718165)
- [LLY-507 affects the susceptibility to [Lipopolysaccharides co-treated with IFNG protein]] which results in decreased expression of MMP9 mRNA (PMID 29718165)
- [LLY-507 affects the susceptibility to [Lipopolysaccharides co-treated with IFNG protein]] which results in decreased expression of MSR1 mRNA (PMID 29718165)
- [LLY-507 affects the susceptibility to [Lipopolysaccharides co-treated with IFNG protein]] which results in increased expression of IL6 mRNA (PMID 29718165)
- [LLY-507 affects the susceptibility to [Lipopolysaccharides co-treated with IFNG protein]] which results in increased expression of TNF mRNA (PMID 29718165)

Effects on cell and tissue processes:
- [LLY-507 affects the susceptibility to [Lipopolysaccharides co-treated with IFNG protein]] which results in decreased histone H3-K36 dimethylation, in Macrophages, Peritoneal, Cells, Cultured (PMID 29718165)
- [LLY-507 affects the susceptibility to [Lipopolysaccharides co-treated with IFNG protein]] which results in increased negative regulation of phagocytosis, in Macrophages, Peritoneal, Cells, Cultured (PMID 29718165)
